Source: MiMeDB, the Microbial Metabolites Database

## Reactions (main precursor => main product)
3-Phosphoglyceric acid => 2-Phospho-D-glyceric acid; enzyme: 2,3-bisphosphoglycerate-independent phosphoglycerate mutase; found in 1 microbe, among them Escherichia coli; source PathBank
2-Phosphoglyceric acid => 3-Phosphoglyceric acid; enzyme: 2,3-bisphosphoglycerate-independent phosphoglycerate mutase; found in 1 microbe, among them Escherichia coli; source PathBank

Reaction type: Interconversion of 2-phosphoglycerate (2-PGA) and 3-phosphoglycerate (3-PGA)